MNXR166119: reaction in the MetaNetX namespace

Reaction: an N-terminal L-alpha-aminoacyl-[protein] + acetyl-CoA = N-terminal N(alpha)-acetyl-L-alpha-aminoacyl-[protein] + CoA
Not balanced or not checked.

The same reaction in each source database:
- Rhea 21028: an N-terminal L-alpha-aminoacyl-[protein] + acetyl-CoA = N-terminal N(alpha)-acetyl-L-alpha-aminoacyl-[protein] + CoA + H(+)
